Compound: Hypaphorine
KEGG compound C09213
Also called: Lenticin

Properties:
  Formula: C14H18N2O2
  Exact mass: 246.1368
  Mol weight: 246.30

Cross-references:
  CAS: 487-58-1
  PubChem: 11404
  ChEBI: 5832
  KNApSAcK: C00001740
  J-GLOBAL: J6.022D
